Type: protein
Organism: Homo sapiens

Curated causal relations that act on it:
- miR-199a (microRNA) up-regulates the activity of [this protein].
  Evidence (PMID 21986534; Mus musculus): This overexpression of miR-155 may suppress the expression of C/EBPβ and CREB by directly targeting their 3' untranslated regions (3' UTRs)
- RPS6K (protein family: RPS6KA5, RPS6KA4, RPS6KA3, RPS6KA2, RPS6KA1) up-regulates [this protein] by phosphorylation at Ser235 (IAKRRRLsSLRASTS), Ser236 (AKRRRLSsLRASTSK), Ser244 (LRASTSKsESSQK), Ser240 (RLSSLRAsTSKSESS).
  Evidence (PMID 17360704; Homo sapiens): We demonstrate that while ribosomal s6 kinase 1 (s6k1) phosphorylates [this protein] at all sites, rsk exclusively phosphorylates [this protein] at ser(235/236) in vitro and in vivo using an mtor-independent mechanism.
  Evidence (PMID 21233202; Homo sapiens): In response to mitogenic stimuli, [this protein] undergoes ordered c-terminal phosphorylation by p70 s6 kinases and p90 ribosomal s6 kinases on four conserved ser residues (ser-235, ser-236, ser-240, and ser-244) whose modification potentiates [this protein] cap binding activity
- RPS6KA1 (Ribosomal protein S6 kinase alpha-1) up-regulates [this protein] by phosphorylation at Ser235 (IAKRRRLsSLRASTS), Ser236 (AKRRRLSsLRASTSK), Ser244 (LRASTSKsESSQK), Ser240 (RLSSLRAsTSKSESS).
  Evidence (PMID 17360704; Homo sapiens): We demonstrate that while ribosomal s6 kinase 1 (s6k1) phosphorylates [this protein] at all sites, rsk exclusively phosphorylates [this protein] at ser(235/236) in vitro and in vivo using an mtor-independent mechanism.
  Evidence (PMID 21233202; Homo sapiens): In response to mitogenic stimuli, [this protein] undergoes ordered c-terminal phosphorylation by p70 s6 kinases and p90 ribosomal s6 kinases on four conserved ser residues (ser-235, ser-236, ser-240, and ser-244) whose modification potentiates [this protein] cap binding activity
- RPS6KB1 (Ribosomal protein S6 kinase beta-1) up-regulates the activity of [this protein] by phosphorylation at Ser236 (AKRRRLSsLRASTSK), Ser235 (IAKRRRLsSLRASTS).
  Evidence (PMID 15809305; Mus musculus): A knockin mouse carrying mutations at all phosphorylation sites in the primary s6k substrate, ribosomal protein s6 ([this protein]), has provided insight into the physiological role of this protein phosphorylation event. Of the many known substrates of s6k1, it is [this protein] that has been shown to be directly involved, via its phosphorylation, in controlling cell size.
- ZBED1 (E3 SUMO-protein ligase ZBED1) increases the expression of [this protein] by transcriptional regulation.
  Evidence (PMID 17220279; Homo sapiens, HeLa cell): HDRE-like sequences act as positive regulatory elements for RP gene promoter activities in vivo.   Cotransfection of a plasmid expressing hDREF increased luciferase expression directed by each RP gene promoter more than 30% compared with the values obtained without the hDREF-expressing plasmid.
- PAK2 (Serine/threonine-protein kinase PAK 2) acts, with unknown effect, on [this protein] by phosphorylation at Ser242 (SSLRASTsKSESSQK), Ser236 (AKRRRLSsLRASTSK), Ser235 (IAKRRRLsSLRASTS), Ser240 (RLSSLRAsTSKSESS).
  Evidence (PMID 1985906; in vitro): The synthetic peptide AKRRRLSSLRASTSKSESSQK (S6-21) which corresponds to the carboxyl-terminal 21 amino acids of human ribosomal protein S6 was synthesized and tested as a substrate for S6/H4 kinase purified from human placenta. The principal phosphorylation sites were serines in the acidic carboxyl-terminal domain of the peptide.

Regulated entity: RPS6
Identifier: P62753
Protein name: Small ribosomal subunit protein eS6